glycols (cpd28495) in ModelSEED biochemistry

formula C2H2O2R4, charge 0; SMILES *C(*)(O)C(*)(*)O

Synonyms: a glycol; an ethanediol

MetaCyc glycols; ChEBI 140594

Formed in:
- H2O + epoxides <=> glycols (rxn18021, EC 3.3.2.10)
- H2O + Epoxide <=> glycols + Glycols (rxn27849, EC 3.3.2.3)
- H2O + an epoxide <=> glycols (rxn49248)